Complex: Kpna1-Kpnb1-Pth1r complex
Organism: Rattus norvegicus
Source: CORUM 5.0

Subunits:
- Kpna1
- Kpnb1
- Pth1r